Pathway figure: Akt-FoxO pathway in regulation of heart size
Paper: Forkhead Transcription Factors and Cardiovascular Biology. Kyriakos N. Papanicolaou, et al. Circ Res. ;102(1):16-31. PMC2752022, F3
Candidate Homo sapiens genes, from OCR of the figure and alias matching: AKT1, MICE, TG, MTOR

Caption: The role of Akt-FoxO pathway in regulation of heart size. Left, FoxO factor phosphorylation is decreased under conditions of Akt inactivation. Under these conditions, FoxO factors remain in the nucleus and activate atrophy-related genes, including the ubiquitin ligases atrogin-1 and MuRF-1, which promote protein degradation. Atrogin-1 also interacts with and represses calcineurin by targeting calcineurin for ubquintin-mediated proteolysis, leading to inhibition of cardiac growth. Right, Various physiological or pathological hypertrophic growth stimuli result in the activation of Akt through phosphorylation. Akt activiation leads to inactivation of FoxO factors through phosphorylation and nuclear exclusion, thereby limiting the expression of atrophy-related genes. Akt activation also increases protein synthesis through the mammalian target of rapamycin (mTOR)/S6 linase (S6K)-dependent signaling pathways.
